MNXR114498: 4-coumaroyl-CoA:spermidine N-(4-coumaroyl)transferase

Reaction: spermidine + 2 (E)-4-coumaroyl-CoA = N(1),N(8)-bis(coumaroyl)-spermidine + 2 H(+) + 2 CoA
Mass and charge balanced.
Compounds:
- spermidine (MNXM124; chebi:57834), C7H22N3, charge 3, SMILES [NH3+]CCCC[NH2+]CCC[NH3+]
- (E)-4-coumaroyl-CoA (MNXM1363816; chebi:85008), C30H38N7O18P3S, charge -4, SMILES CC(C)(COP(=O)([O-])OP(=O)([O-])OC[C@H]1O[C@@H](N2C=NC3=C2N=CN=C3N)[C@H](O)[C@@H]1OP(=O)([O-])[O-])[C@@H](O)C(=O)NCCC(=O)NCCSC(=O)/C=C/C1=CC=C(O)C=C1
- N(1),N(8)-bis(coumaroyl)-spermidine (MNXM128540; chebi:85007), C25H32N3O4, charge 1, SMILES O=C(/C=C/C1=CC=C(O)C=C1)NCCCC[NH2+]CCCNC(=O)/C=C/C1=CC=C(O)C=C1
- H(+) (MNXM1; mnx:PROTON), H, charge 1, SMILES [H+]
- CoA (MNXM727276; chebi:57287), C21H32N7O16P3S, charge -4, SMILES CC(C)(COP(=O)([O-])OP(=O)([O-])OC[C@H]1O[C@@H](N2C=NC3=C2N=CN=C3N)[C@H](O)[C@@H]1OP(=O)([O-])[O-])[C@@H](O)C(=O)NCCC(=O)NCCS
EC numbers: 2.3.1.249 (spermidine dicoumaroyl transferase)

The same reaction in each source database:
- KEGG R11200 (4-coumaroyl-CoA:spermidine N-(4-coumaroyl)transferase): 2 p-Coumaroyl-CoA + Spermidine <=> 2 CoA + N1,N8-Bis(4-coumaroyl)spermidine
- MetaCyc RXN-16473: 2 (E)-4-coumaroyl-CoA + spermidine = 2 coenzyme A + N1,N8-bis(coumaroyl)-spermidine + 2 H+
- Rhea 45180: 2 (E)-4-coumaroyl-CoA + spermidine = N(1),N(8)-bis(coumaroyl)-spermidine + 2 CoA + 2 H(+)
- ModelSEED rxn42518: 2 4-Coumaroyl-CoA + Spermidine = 2 CoA + 2 H+ + N1,N8-bis(coumaroyl)-spermidine
